MNXR201269: arsenite methyltransferase

Reaction: 2 [thioredoxin]-dithiol + 2 S-adenosyl-L-methionine + arsenic triglutathione + H2O = 2 [thioredoxin]-disulfide + 2 S-adenosyl-L-homocysteine + dimethylarsinous acid + 3 glutathione
Not balanced or not checked.
Compounds:
- [thioredoxin]-dithiol (MNXM1090213; rheaG:10698)
- S-adenosyl-L-methionine (MNXM1363767; chebi:59789), C15H23N6O5S, charge 1, SMILES C[S+](CC[C@H]([NH3+])C(=O)[O-])C[C@H]1O[C@@H](N2C=NC3=C2N=CN=C3N)[C@H](O)[C@@H]1O
- arsenic triglutathione (MNXM819597; chebi:183640), C30H45AsN9O18S3, charge -3, SMILES [NH3+][C@@H](CCC(=O)N[C@@H](CS[As](SC[C@H](NC(=O)CC[C@H]([NH3+])C(=O)[O-])C(=O)NCC(=O)[O-])SC[C@H](NC(=O)CC[C@H]([NH3+])C(=O)[O-])C(=O)NCC(=O)[O-])C(=O)NCC(=O)[O-])C(=O)[O-]
- H2O (WATER; mnx:WATER), H2O, charge 0, SMILES [H]O[H]
- [thioredoxin]-disulfide (MNXM1090214; rheaG:10700)
- S-adenosyl-L-homocysteine (MNXM1102167; chebi:57856), C14H20N6O5S, charge 0, SMILES NC1=NC=NC2=C1N=CN2[C@@H]1O[C@H](CSCC[C@H]([NH3+])C(=O)[O-])[C@@H](O)[C@H]1O
- dimethylarsinous acid (MNXM17303; chebi:23808), C2H7AsO, charge 0, SMILES C[As](C)O
- glutathione (MNXM490899; chebi:57925), C10H16N3O6S, charge -1, SMILES [NH3+][C@@H](CCC(=O)N[C@@H](CS)C(=O)NCC(=O)[O-])C(=O)[O-]
EC numbers: 2.1.1.137 (arsenite methyltransferase)

The same reaction in each source database:
- Rhea 69464: arsenic triglutathione + 2 [thioredoxin]-dithiol + 2 S-adenosyl-L-methionine + H2O = dimethylarsinous acid + 2 [thioredoxin]-disulfide + 3 glutathione + 2 S-adenosyl-L-homocysteine + 2 H(+)
